Regulator: NFATC2 (nuclear factor of activated T cells 2)
Species: Homo sapiens
Database: CollecTRI2
Regulator class: DNA-binding transcription factor
Content: signed links from curated resources and from text mining of abstracts (ExTRI2); counts in brackets are statements of an increase or a decrease

Activated targets (131):
- ABCA1 (ATP binding cassette subfamily A member 1): ExTRI2, NTNU Curated (2 up, 0 down); PMID 19752193, 27270491
- ACAN (aggrecan): ExTRI2; PMID 26903200, 16677612, 19526482
- ACP5 (acid phosphatase 5, tartrate resistant): ExTRI2; PMID 15314684
- ADAMTS6 (ADAM metallopeptidase with thrombospondin type 1 motif 6): ExTRI2 (2 up, 0 down); PMID 34265397
- AJUBA (ajuba LIM protein): ExTRI2; PMID 30410349
- ALDH1A1 (aldehyde dehydrogenase 1 family member A1): ExTRI2; PMID 28737489
- ALPL (alkaline phosphatase, biomineralization associated): ExTRI2; PMID 32329053
- APOBEC3G (apolipoprotein B mRNA editing enzyme catalytic subunit 3G): ExTRI2, NTNU Curated (4 up, 0 down); PMID 21078663, 28509877
- APP (amyloid beta precursor protein): ExTRI2 (4 up, 1 down); PMID 19332646, 36791875, 36075474, 37252275, 35286582
- ATF3 (activating transcription factor 3): ExTRI2; PMID 34687766
- AXL (AXL receptor tyrosine kinase): ExTRI2; PMID 30710146
- BACE1 (beta-secretase 1): ExTRI2 (5 up, 1 down); PMID 18081741, 19332646, 32877715, 35353937
- BCL2 (BCL2 apoptosis regulator): ExTRI2 (2 up, 0 down); PMID 26777750, 29706626
- BGLAP (bone gamma-carboxyglutamate protein): ExTRI2; PMID 32329053
- CACYBP (calcyclin binding protein): ExTRI2; PMID 28526484
- CALM2 (calmodulin 2): ExTRI2; PMID 28153703
- CALM3 (calmodulin 3): ExTRI2; PMID 28153703
- CBLB (Cbl proto-oncogene B): ExTRI2; PMID 28572627
- CCL3 (C-C motif chemokine ligand 3): ExTRI2; PMID 10970869
- CCL5 (C-C motif chemokine ligand 5): CytReg; PMID 9120310
- CCND1 (cyclin D1): ExTRI2; PMID 29528074
- CCNG2 (cyclin G2): ExTRI2 (2 up, 0 down); PMID 21423799
- CCR9 (C-C motif chemokine receptor 9): ExTRI2 (4 up, 0 down); PMID 21148038
- CD274 (CD274 molecule): ExTRI2 (2 up, 0 down); PMID 35081978
- CD28 (CD28 molecule): ExTRI2; PMID 17617603
- CD4 (CD4 molecule): GEREDB; PMID 10799559, 9916709, 10692237
- CD40LG (CD40 ligand): ExTRI2, HTRI, TFactS, DoRothEA_A (3 up, 0 down); PMID 18719603, 20100814, 8530342, 24106272, 8631992, 17237447, 32999825, 9300694
- CDK2 (cyclin dependent kinase 2): ExTRI2; PMID 21851826
- CDKN1A (cyclin dependent kinase inhibitor 1A): ExTRI2; PMID 16172401
- CSF2 (colony stimulating factor 2): ExTRI2, CytReg, GEREDB, NTNU Curated, DoRothEA_A (6 up, 2 down); PMID 8668213, 10330159, 8809409, 22911897, 9553089, 7891702, 10590260, 10970869
- CTSB (cathepsin B): ExTRI2; PMID 34597712
- CX3CL1 (C-X3-C motif chemokine ligand 1): ExTRI2; PMID 26527057
- CXCL14 (C-X-C motif chemokine ligand 14): ExTRI2 (3 up, 0 down); PMID 33070779
- CXCL8 (C-X-C motif chemokine ligand 8): ExTRI2 (4 up, 0 down); PMID 25735562, 27013197, 22531917
- DCTN6 (dynactin subunit 6): ExTRI2; PMID 28572627
- DDIAS (DNA damage induced apoptosis suppressor): ExTRI2; PMID 27412911, 26493727
- DDIT4 (DNA damage inducible transcript 4): ExTRI2; PMID 22696685
- EGFR (epidermal growth factor receptor): ExTRI2; PMID 28541302
- EGR1 (early growth response 1): ExTRI2; PMID 21094139
- EGR2 (early growth response 2): ExTRI2 (4 up, 0 down); PMID 33023539, 10755616, 35577909, 28572627
- EGR3 (early growth response 3): ExTRI2, TRRUST, DoRothEA_A (3 up, 0 down); PMID 9819402, 10755616
- ENPP2 (ectonucleotide pyrophosphatase/phosphodiesterase 2): ExTRI2, TRRUST, NTNU Curated (7 up, 0 down); PMID 22986745, 15897878, 27013197, 28240604, 37933452
- ETS1 (ETS proto-oncogene 1, transcription factor): ExTRI2 (2 up, 0 down); PMID 30467308
- EZH2 (enhancer of zeste 2 polycomb repressive complex 2 subunit): ExTRI2; PMID 30710146
- FASLG (Fas ligand): ExTRI2 (14 up, 0 down); PMID 33023539, 9712859, 11856352, 10755616, 24130787, 25745993, 22171718, 11145682 and 2 more
- FCER1A (Fc epsilon receptor Ia): ExTRI2; PMID 32931581
- FCER2 (Fc epsilon receptor II): ExTRI2; PMID 12379312
- FGF19 (fibroblast growth factor 19): ExTRI2; PMID 33754043
- FGF23 (fibroblast growth factor 23): ExTRI2; PMID 29751971
- FIS1 (fission, mitochondrial 1): ExTRI2; PMID 28624623
- FOS (Fos proto-oncogene, AP-1 transcription factor subunit): ExTRI2 (2 up, 0 down); PMID 37909980, 30696421, 16337472
- FOXM1 (forkhead box M1): ExTRI2; PMID 30710146, 36974338
- FOXP3 (forkhead box P3): ExTRI2, TRRUST, IntAct, NTNU Curated, DoRothEA_A (9 up, 1 down); PMID 16517728, 25126782, 17463169, 35704583, 19380824, 18250226, 35285388
- FST (follistatin): SIGNOR (2 up, 0 down); PMID 15130492
- GAL (galanin and GMAP prepropeptide): ExTRI2; PMID 25917569
- GPC6 (glypican 6): SIGNOR (2 up, 0 down); PMID 21871017
- HAND2 (heart and neural crest derivatives expressed 2): GOA
- HAVCR2 (hepatitis A virus cellular receptor 2): ExTRI2; PMID 35773432
- HEPHL1 (hephaestin like 1): ExTRI2; PMID 9009275
- ICAM1 (intercellular adhesion molecule 1): ExTRI2; PMID 26527057
- ICOS (inducible T cell costimulator): ExTRI2, TFactS (6 up, 0 down); PMID 20100814, 16880206, 17986443, 26851216
- IFNB1 (interferon beta 1): ExTRI2; PMID 26224862
- IFNG (interferon gamma): ExTRI2, TRRUST, IntAct, CytReg, DoRothEA_A (17 up, 3 down); PMID 12836278, 18962896, 22123848, 15684054, 10894164, 22427656, 21624129, 12842891 and 18 more
- IGF1 (insulin like growth factor 1): ExTRI2; PMID 28583823
- IKZF1 (IKAROS family zinc finger 1): ExTRI2; PMID 25074018
- IL10 (interleukin 10): ExTRI2, CytReg (4 up, 1 down); PMID 21398617, 22427656, 18962896, 25114106, 20696888, 32931581
- IL13 (interleukin 13): ExTRI2, CytReg (7 up, 5 down); PMID 22226971, 23796028, 15229217, 25114106, 20368097, 17082579, 33188077, 9516119 and 3 more
- IL1B (interleukin 1 beta): ExTRI2, CytReg (2 up, 0 down); PMID 26903200, 35892263
- IL2 (interleukin 2): ExTRI2, TFactS, IntAct, CytReg, GEREDB, NTNU Curated, DoRothEA_A (70 up, 11 down); PMID 16873067, 12560487, 8098881, 8631809, 1712901, 7565732, 9047239, 11956291 and 53 more
- IL21 (interleukin 21): ExTRI2, TFactS, CytReg (8 up, 0 down); PMID 20100814, 15879595, 15684054, 30343493, 28066428
- IL2RA (interleukin 2 receptor subunit alpha): ExTRI2 (3 up, 0 down); PMID 9763616, 20953162
- IL2RG (interleukin 2 receptor subunit gamma): ExTRI2 (2 up, 0 down); PMID 37904191
- IL3 (interleukin 3): ExTRI2, CytReg (4 up, 0 down); PMID 9047239, 33268486, 9300694, 10970869
- IL31 (interleukin 31): ExTRI2, CytReg (8 up, 0 down); PMID 25595785, 22045870
- IL4 (interleukin 4): ExTRI2, TFactS, IntAct, SIGNOR, CytReg, NTNU Curated, DoRothEA_A (53 up, 17 down); PMID 20100814, 18962896, 11956291, 23612709, 11687571, 11781715, 9133600, 21799768 and 48 more
- IL6 (interleukin 6): ExTRI2, SIGNOR (3 up, 0 down); PMID 17079331, 22738913, 34168481, 28972088, 35682546
- IL9 (interleukin 9): ExTRI2, CytReg (12 up, 1 down); PMID 22427656, 33268486, 23509367
- IRF4 (interferon regulatory factor 4): ExTRI2; PMID 12218129, 34367143
- ITGA6 (integrin subunit alpha 6): ExTRI2 (2 up, 1 down); PMID 30772768, 34695735
- ITPR1 (inositol 1,4,5-trisphosphate receptor type 1): ExTRI2; PMID 12118121
- KCNK3 (potassium two pore domain channel subfamily K member 3): ExTRI2; PMID 32045592
- KCNN3 (potassium calcium-activated channel subfamily N member 3): ExTRI2; PMID 36951065
- KCNN4 (potassium calcium-activated channel subfamily N member 4): ExTRI2; PMID 36951065
- LCN2 (lipocalin 2): ExTRI2 (2 up, 0 down); PMID 22767506, 24379188
- LCT (lactase): ExTRI2; PMID 7706710
- LEP (leptin): ExTRI2; PMID 16908540
- MDM2 (MDM2 proto-oncogene): ExTRI2, TRRUST (11 up, 2 down); PMID 22787160, 27105525, 26461225, 29311926, 31181320, 30217928, 29706626
- MEF2D (myocyte enhancer factor 2D): ExTRI2; PMID 10944115
- MMP13 (matrix metallopeptidase 13): ExTRI2 (2 up, 0 down); PMID 34687766, 26903200
- MMP2 (matrix metallopeptidase 2): ExTRI2; PMID 30772482
- MMP3 (matrix metallopeptidase 3): ExTRI2 (3 up, 0 down); PMID 27013197, 28024290
- MMP9 (matrix metallopeptidase 9): ExTRI2; PMID 32339381, 30772482
- MYC (MYC proto-oncogene, bHLH transcription factor): ExTRI2, NTNU Curated (6 up, 0 down); PMID 22333584, 23858296, 26387540, 35892263, 38048842, 30710146, 25918253
- MYH2 (myosin heavy chain 2): ExTRI2; PMID 31237073
- MYOF (myoferlin): SIGNOR (4 up, 0 down); PMID 23612709
- MYOG (myogenin): ExTRI2, SIGNOR (3 up, 0 down); PMID 18676376
- NCSTN (nicastrin): ExTRI2; PMID 36075474
- NEDD4 (NEDD4 E3 ubiquitin protein ligase): ExTRI2; PMID 37285922
- NFAT5 (nuclear factor of activated T cells 5): ExTRI2; PMID 28153703
- NFATC1 (nuclear factor of activated T cells 1): ExTRI2, TFactS (5 up, 1 down); PMID 20100814, 11786533, 19564342, 15314684, 24039733, 16275763, 24507801
- NGFR (nerve growth factor receptor): ExTRI2; PMID 26387540
- NLRP3 (NLR family pyrin domain containing 3): ExTRI2 (2 up, 0 down); PMID 33042624
- NOTCH3 (notch receptor 3): ExTRI2; PMID 33707423
- NOX4 (NADPH oxidase 4): ExTRI2; PMID 20033851
- NR4A1 (nuclear receptor subfamily 4 group A member 1): ExTRI2 (3 up, 0 down); PMID 10944115, 34491912
- NR4A2 (nuclear receptor subfamily 4 group A member 2): ExTRI2; PMID 35704583, 33147449
- PAX7 (paired box 7): ExTRI2; PMID 29985454, 28643791
- PDE4B (phosphodiesterase 4B): ExTRI2; PMID 34318714
- PGF (placental growth factor): ExTRI2; PMID 20097868
- PLD1 (phospholipase D1): ExTRI2, GEREDB, NTNU Curated (2 up, 0 down); PMID 16500900
- POU3F2 (POU class 3 homeobox 2): ExTRI2; PMID 26387540
- PTGS2 (prostaglandin-endoperoxide synthase 2): ExTRI2, TFactS, SIGNOR, NTNU Curated (8 up, 0 down); PMID 20100814, 21871017, 18006811, 23105117, 15632146, 16505480, 25917569, 25299780
- RASEF (RAS and EF-hand domain containing): ExTRI2; PMID 34648001
- RCAN1 (regulator of calcineurin 1): ExTRI2, NTNU Curated (3 up, 0 down); PMID 15975916, 23028325
- REL (REL proto-oncogene, NF-kB subunit): ExTRI2 (4 up, 0 down); PMID 17617603
- RETN (resistin): ExTRI2; PMID 16908540
- RNASE2 (ribonuclease A family member 2): ExTRI2; PMID 8999843
- RNASE3 (ribonuclease A family member 3): ExTRI2 (2 up, 0 down); PMID 8999843
- RUNX2 (RUNX family transcription factor 2): ExTRI2; PMID 25802132
- S100A3 (S100 calcium binding protein A3): ExTRI2, GEREDB; PMID 16500900
- SELE (selectin E): ExTRI2; PMID 26527057
- TMED2 (transmembrane p24 trafficking protein 2): ExTRI2; PMID 10692237
- TNF (tumor necrosis factor): ExTRI2, TFactS, CytReg (38 up, 2 down); PMID 12560487, 10913190, 10688670, 10760264, 26903200, 8668213, 8816436, 18097033 and 19 more
- TNFSF13B (TNF superfamily member 13b): TFactS, CytReg (2 up, 0 down); PMID 20100814, 16497967
- TNFSF14 (TNF superfamily member 14): CytReg; PMID 12215452
- UTRN (utrophin): ExTRI2; PMID 28624623
- VCAM1 (vascular cell adhesion molecule 1): ExTRI2 (2 up, 0 down); PMID 29793020, 26527057
- VEGFA (vascular endothelial growth factor A): ExTRI2; PMID 30397360, 28583823
- WNT10B (Wnt family member 10B): ExTRI2; PMID 30446387
- XCL1 (X-C motif chemokine ligand 1): GEREDB; PMID 10477599
- YAP1 (Yes1 associated transcriptional regulator): ExTRI2; PMID 30410349

Repressed targets (35):
- TNFSF10 (TNF superfamily member 10): ExTRI2, CytReg (2 up, 1 down); PMID 21603612
- CX3CR1 (C-X3-C motif chemokine receptor 1): ExTRI2, TFactS; PMID 20100814, 15347678
- TYR (tyrosinase): ExTRI2 (0 up, 2 down); PMID 26387540
- KCNA5 (potassium voltage-gated channel subfamily A member 5): ExTRI2 (1 up, 2 down); PMID 27522126, 17596340, 17222789
- RFX6 (regulatory factor X6): ExTRI2 (0 up, 2 down); PMID 35402865
- ABAT (4-aminobutyrate aminotransferase): ExTRI2; PMID 30662552
- PMEL (premelanosome protein): ExTRI2; PMID 26387540
- SLC16A1 (solute carrier family 16 member 1): ExTRI2 (0 up, 2 down); PMID 35402865
- MITF (melanocyte inducing transcription factor): ExTRI2 (0 up, 2 down); PMID 26387540
- STAT5A (signal transducer and activator of transcription 5A): ExTRI2; PMID 21964595
- IL5 (interleukin 5): ExTRI2, CytReg, DoRothEA_A (5 up, 4 down); PMID 12452838, 17687519, 9399698, 21799768, 9516119, 14573689
- CD3G (CD3 gamma subunit of T-cell receptor complex): ExTRI2, TRRUST, GEREDB (0 up, 2 down); PMID 15879122, 16219537, 12374807
- MLANA (melan-A): ExTRI2; PMID 26387540
- MYH7 (myosin heavy chain 7): ExTRI2; PMID 36624121
- GPNMB (glycoprotein nmb): ExTRI2; PMID 26387540
- CCR7 (C-C motif chemokine receptor 7): ExTRI2; PMID 25797200
- PTGDR2 (prostaglandin D2 receptor 2): ExTRI2 (0 up, 2 down); PMID 29969451
- IL12B (interleukin 12B): ExTRI2, CytReg (1 up, 1 down); PMID 12876285, 36307120, 25550437
- CDK4 (cyclin dependent kinase 4): ExTRI2, GOA, DoRothEA_A (0 up, 6 down); PMID 12453415, 15231866
- HMGB1 (high mobility group box 1): ExTRI2 (0 up, 2 down); PMID 26806731
- CCNA2 (cyclin A2): ExTRI2, NTNU Curated (4 up, 7 down); PMID 17637565, 21851826
- IL17A (interleukin 17A): ExTRI2, CytReg (3 up, 3 down); PMID 15459204, 22989874, 22627363, 20696888
- NFATC3 (nuclear factor of activated T cells 3): ExTRI2; PMID 24507801
- PPARGC1A (PPARG coactivator 1 alpha): ExTRI2; PMID 26387540
- TP53 (tumor protein p53): ExTRI2; PMID 22787160
- STAT3 (signal transducer and activator of transcription 3): ExTRI2; PMID 35884913
- COL1A1 (collagen type I alpha 1 chain): ExTRI2; PMID 25573264
- IL12RB2 (interleukin 12 receptor subunit beta 2): ExTRI2; PMID 11438525
- TSC2 (TSC complex subunit 2): ExTRI2 (0 up, 3 down); PMID 36733258
- KLF2 (KLF transcription factor 2): ExTRI2; PMID 28100021
- TGFB1 (transforming growth factor beta 1): ExTRI2 (0 up, 2 down); PMID 32931581, 19318584
- SOX2 (SRY-box transcription factor 2): ExTRI2 (1 up, 1 down); PMID 28100021, 28737489
- CDKN2B (cyclin dependent kinase inhibitor 2B): ExTRI2 (0 up, 3 down); PMID 22079596
- BECN1 (beclin 1): ExTRI2 (0 up, 3 down); PMID 36733258
- CCNE1 (cyclin E1): ExTRI2; PMID 27399331

Targets with no sign in the literature, given a positive sign by the database's default rules (37):
- ADAMTS4 (ADAM metallopeptidase with thrombospondin type 1 motif 4): ExTRI2; PMID 16677612
- BIRC6 (baculoviral IAP repeat containing 6): ExTRI2; PMID 22718120
- CD5 (CD5 molecule): ExTRI2; PMID 7540861
- CDK6 (cyclin dependent kinase 6): ExTRI2; PMID 26823495
- CFLAR (CASP8 and FADD like apoptosis regulator): ExTRI2; PMID 15184502
- CLEC4D (C-type lectin domain family 4 member D): ExTRI2; PMID 25550437
- CLEC7A (C-type lectin domain containing 7A): ExTRI2; PMID 25550437
- COL11A1 (collagen type XI alpha 1 chain): ExTRI2; PMID 26903200
- COL2A1 (collagen type II alpha 1 chain): ExTRI2; PMID 26903200
- COL9A1 (collagen type IX alpha 1 chain): ExTRI2; PMID 26903200
- CTHRC1 (collagen triple helix repeat containing 1): ExTRI2; PMID 26918341
- CTLA4 (cytotoxic T-lymphocyte associated protein 4): ExTRI2, HTRI; PMID 17785820
- CTNNB1 (catenin beta 1): ExTRI2; PMID 28240604
- ENTPD2 (ectonucleoside triphosphate diphosphohydrolase 2): GEREDB; PMID 2394747
- GATA3 (GATA binding protein 3): ExTRI2, NTNU Curated; PMID 19056736
- GCG (glucagon): ExTRI2; PMID 10026208
- HEY2 (hes related family bHLH transcription factor with YRPW motif 2): ExTRI2; PMID 23166323
- IFT27 (intraflagellar transport 27): ExTRI2; PMID 35780559
- IL23A (interleukin 23 subunit alpha): ExTRI2; PMID 25550437
- ITGAM (integrin subunit alpha M): ExTRI2; PMID 35892263
- ITGB3 (integrin subunit beta 3): ExTRI2; PMID 30696421
- NFATC2 (nuclear factor of activated T cells 2): TFactS; PMID 20100814
- NR4A3 (nuclear receptor subfamily 4 group A member 3): ExTRI2; PMID 33147449
- ORAI1 (ORAI calcium release-activated calcium modulator 1): ExTRI2; PMID 36317924
- PARP1 (poly(ADP-ribose) polymerase 1): TFactS; PMID 20100814
- PDCD5 (programmed cell death 5): ExTRI2; PMID 30354711
- PLA2G2A (phospholipase A2 group IIA): GEREDB; PMID 16500900
- RNF125 (ring finger protein 125): ExTRI2; PMID 37951197, 38142206
- SOX9 (SRY-box transcription factor 9): ExTRI2; PMID 29631619
- STK35 (serine/threonine kinase 35): ExTRI2; PMID 35780559
- TERT (telomerase reverse transcriptase): HTRI, TRRUST, DoRothEA_A; PMID 19843528
- TNFRSF12A (TNF receptor superfamily member 12A): ExTRI2, NTNU Curated; PMID 22767506
- TNFSF11 (TNF superfamily member 11): ExTRI2; PMID 29323724
- TNFSF12 (TNF superfamily member 12): ExTRI2; PMID 22767506
- UBTF (upstream binding transcription factor): ExTRI2; PMID 11916260
- ZBTB32 (zinc finger and BTB domain containing 32): ExTRI2; PMID 14688323
- ZFP90 (ZFP90 zinc finger protein): ExTRI2; PMID 31641208
